HSPD1 (heat shock 60kDa protein 1 (chaperonin))
Signalling relations curated in SPIKE. Organism: Homo sapiens.

- Member of: HSP60-HSP10 (complex)
- Upstream: ATM regulates (effect not stated) HSPD1 by phosphorylation
- Upstream: MYC activates (+) HSPD1 by transcription regulation [Coller 2000, PMID 10737792]
- Upstream: ESR1 activates (+) HSPD1 by transcription regulation [Charpentier 2000, PMID 11085516]
- Downstream: HSPD1 inhibits (-) BAX by physical interaction [Lanneau 2008, PMID 18266962]
- Downstream: HSPD1 activates (+) PRNP. Extracted automatically from Kegg XML filespath:hsa05060
- Interacts with: DHFR (IP) [PMID 16189514]; KRAS (IP) [PMID 16189514]; CASP6 (IP) [PMID 16189514]; MED9 (Y2H) [PMID 17145710]; CA2 (IP) [PMID 16189514]; YWHAZ [PMID 15161933]; CFTR (Y2H) [PMID 17145710]; ALDH2 (IP) [PMID 16189514]; ACTB (Y2H) [PMID 17145710]; PRNP (IP) [PMID 16713569]; MAPK6 (Y2H) [PMID 20936779]; ALK (Y2H) [PMID 17145710]; IKBKG (Y2H) [PMID 14743216, 17145710]; EGFR (Y2H) [PMID 17145710]; BAK1 (IP) [PMID 16189514]; MED19 (Y2H) [PMID 17145710]; CASP3 (IP) [PMID 16189514]; GRB2 (Y2H) [PMID 17145710]; CDH1 (Y2H) [PMID 17145710]